# HLTF
Organism: Homo sapiens
Identifier: Q14527
Protein name: DNA-dependent ATPase/E3 ubiquitin-protein ligase HLTF

Regulation collected from pathway and interaction resources:
- BIRC6+RPS27A complex activates HLTF [SIGNOR; PMID 34199813]
- BIRC6+UBA52 complex activates HLTF [SIGNOR; PMID 34199813]
- BIRC6+UBB complex activates HLTF [SIGNOR; PMID 34199813]
- BIRC6+UBC complex activates HLTF [SIGNOR; PMID 34199813]
- CHFR (E3 ubiquitin-protein ligase CHFR) inhibits HLTF [SIGNOR; PMID 20388495]
- RPS27A+UBE2A complex activates HLTF [SIGNOR; PMID 34199813]
- RPS27A+UBE2B complex activates HLTF [SIGNOR; PMID 34199813]
- RPS27A+UBE2C complex activates HLTF [SIGNOR; PMID 34199813]
- RPS27A+UBE2D1 complex activates HLTF [SIGNOR; PMID 34199813]
- RPS27A+UBE2D2 complex activates HLTF [SIGNOR; PMID 34199813]
- RPS27A+UBE2D3 complex activates HLTF [SIGNOR; PMID 34199813]
- RPS27A+UBE2D4 complex activates HLTF [SIGNOR; PMID 34199813]
- RPS27A+UBE2E1 complex activates HLTF [SIGNOR; PMID 34199813]
- RPS27A+UBE2E2 complex activates HLTF [SIGNOR; PMID 34199813]
- RPS27A+UBE2E3 complex activates HLTF [SIGNOR; PMID 34199813]
- RPS27A+UBE2G1 complex activates HLTF [SIGNOR; PMID 34199813]
- RPS27A+UBE2G2 complex activates HLTF [SIGNOR; PMID 34199813]
- RPS27A+UBE2H complex activates HLTF [SIGNOR; PMID 34199813]
- RPS27A+UBE2I complex activates HLTF [SIGNOR; PMID 34199813]
- RPS27A+UBE2J1 complex activates HLTF [SIGNOR; PMID 34199813]
- RPS27A+UBE2J2 complex activates HLTF [SIGNOR; PMID 34199813]
- RPS27A+UBE2K complex activates HLTF [SIGNOR; PMID 34199813]
- RPS27A+UBE2L3 complex activates HLTF [SIGNOR; PMID 34199813]
- RPS27A+UBE2L5 complex activates HLTF [SIGNOR; PMID 34199813]
- RPS27A+UBE2L6 complex activates HLTF [SIGNOR; PMID 34199813]
- RPS27A+UBE2M complex activates HLTF [SIGNOR; PMID 34199813]
- RPS27A+UBE2N complex activates HLTF [SIGNOR; PMID 34199813]
- RPS27A+UBE2NL complex activates HLTF [SIGNOR; PMID 34199813]
- RPS27A+UBE2Q1 complex activates HLTF [SIGNOR; PMID 34199813]
- RPS27A+UBE2Q2 complex activates HLTF [SIGNOR; PMID 34199813]
- RPS27A+UBE2R2 complex activates HLTF [SIGNOR; PMID 34199813]
- RPS27A+UBE2S complex activates HLTF [SIGNOR; PMID 34199813]
- RPS27A+UBE2T complex activates HLTF [SIGNOR; PMID 34199813]
- RPS27A+UBE2U complex activates HLTF [SIGNOR; PMID 34199813]
- RPS27A+UBE2V1 complex activates HLTF [SIGNOR; PMID 34199813]
- RPS27A+UBE2V2 complex activates HLTF [SIGNOR; PMID 34199813]
- RPS27A+UBE2W complex activates HLTF [SIGNOR; PMID 34199813]
- RPS27A+UBE2Z complex activates HLTF [SIGNOR; PMID 34199813]
- UBA52+UBE2A complex activates HLTF [SIGNOR; PMID 34199813]
- UBA52+UBE2B complex activates HLTF [SIGNOR; PMID 34199813]
- UBA52+UBE2C complex activates HLTF [SIGNOR; PMID 34199813]
- UBA52+UBE2D1 complex activates HLTF [SIGNOR; PMID 34199813]
- UBA52+UBE2D2 complex activates HLTF [SIGNOR; PMID 34199813]
- UBA52+UBE2D3 complex activates HLTF [SIGNOR; PMID 34199813]
- UBA52+UBE2D4 complex activates HLTF [SIGNOR; PMID 34199813]
- UBA52+UBE2E1 complex activates HLTF [SIGNOR; PMID 34199813]
- UBA52+UBE2E2 complex activates HLTF [SIGNOR; PMID 34199813]
- UBA52+UBE2E3 complex activates HLTF [SIGNOR; PMID 34199813]
- UBA52+UBE2G1 complex activates HLTF [SIGNOR; PMID 34199813]
- UBA52+UBE2G2 complex activates HLTF [SIGNOR; PMID 34199813]
- UBA52+UBE2H complex activates HLTF [SIGNOR; PMID 34199813]
- UBA52+UBE2I complex activates HLTF [SIGNOR; PMID 34199813]
- UBA52+UBE2J1 complex activates HLTF [SIGNOR; PMID 34199813]
- UBA52+UBE2J2 complex activates HLTF [SIGNOR; PMID 34199813]
- UBA52+UBE2K complex activates HLTF [SIGNOR; PMID 34199813]
- UBA52+UBE2L3 complex activates HLTF [SIGNOR; PMID 34199813]
- UBA52+UBE2L5 complex activates HLTF [SIGNOR; PMID 34199813]
- UBA52+UBE2L6 complex activates HLTF [SIGNOR; PMID 34199813]
- UBA52+UBE2M complex activates HLTF [SIGNOR; PMID 34199813]
- UBA52+UBE2N complex activates HLTF [SIGNOR; PMID 34199813]
- UBA52+UBE2NL complex activates HLTF [SIGNOR; PMID 34199813]
- UBA52+UBE2Q1 complex activates HLTF [SIGNOR; PMID 34199813]
- UBA52+UBE2Q2 complex activates HLTF [SIGNOR; PMID 34199813]
- UBA52+UBE2R2 complex activates HLTF [SIGNOR; PMID 34199813]
- UBA52+UBE2S complex activates HLTF [SIGNOR; PMID 34199813]
- UBA52+UBE2T complex activates HLTF [SIGNOR; PMID 34199813]
- UBA52+UBE2U complex activates HLTF [SIGNOR; PMID 34199813]
- UBA52+UBE2V1 complex activates HLTF [SIGNOR; PMID 34199813]
- UBA52+UBE2V2 complex activates HLTF [SIGNOR; PMID 34199813]
- UBA52+UBE2W complex activates HLTF [SIGNOR; PMID 34199813]
- UBA52+UBE2Z complex activates HLTF [SIGNOR; PMID 34199813]
- UBB+UBE2A complex activates HLTF [SIGNOR; PMID 34199813]
- UBB+UBE2B complex activates HLTF [SIGNOR; PMID 34199813]
- UBB+UBE2C complex activates HLTF [SIGNOR; PMID 34199813]
- UBB+UBE2D1 complex activates HLTF [SIGNOR; PMID 34199813]
- UBB+UBE2D2 complex activates HLTF [SIGNOR; PMID 34199813]
- UBB+UBE2D3 complex activates HLTF [SIGNOR; PMID 34199813]
- UBB+UBE2D4 complex activates HLTF [SIGNOR; PMID 34199813]
- UBB+UBE2E1 complex activates HLTF [SIGNOR; PMID 34199813]
- UBB+UBE2E2 complex activates HLTF [SIGNOR; PMID 34199813]
- UBB+UBE2E3 complex activates HLTF [SIGNOR; PMID 34199813]
- UBB+UBE2G1 complex activates HLTF [SIGNOR; PMID 34199813]
- UBB+UBE2G2 complex activates HLTF [SIGNOR; PMID 34199813]
- UBB+UBE2H complex activates HLTF [SIGNOR; PMID 34199813]
- UBB+UBE2I complex activates HLTF [SIGNOR; PMID 34199813]
- UBB+UBE2J1 complex activates HLTF [SIGNOR; PMID 34199813]
- UBB+UBE2J2 complex activates HLTF [SIGNOR; PMID 34199813]
- UBB+UBE2K complex activates HLTF [SIGNOR; PMID 34199813]
- UBB+UBE2L3 complex activates HLTF [SIGNOR; PMID 34199813]
- UBB+UBE2L5 complex activates HLTF [SIGNOR; PMID 34199813]
- UBB+UBE2L6 complex activates HLTF [SIGNOR; PMID 34199813]
- UBB+UBE2M complex activates HLTF [SIGNOR; PMID 34199813]
- UBB+UBE2N complex activates HLTF [SIGNOR; PMID 34199813]
- UBB+UBE2NL complex activates HLTF [SIGNOR; PMID 34199813]
- UBB+UBE2Q1 complex activates HLTF [SIGNOR; PMID 34199813]
- UBB+UBE2Q2 complex activates HLTF [SIGNOR; PMID 34199813]
- UBB+UBE2R2 complex activates HLTF [SIGNOR; PMID 34199813]
- UBB+UBE2S complex activates HLTF [SIGNOR; PMID 34199813]
- UBB+UBE2T complex activates HLTF [SIGNOR; PMID 34199813]
- UBB+UBE2U complex activates HLTF [SIGNOR; PMID 34199813]
- UBB+UBE2V1 complex activates HLTF [SIGNOR; PMID 34199813]
- UBB+UBE2V2 complex activates HLTF [SIGNOR; PMID 34199813]
- UBB+UBE2W complex activates HLTF [SIGNOR; PMID 34199813]
- UBB+UBE2Z complex activates HLTF [SIGNOR; PMID 34199813]
- UBC+UBE2A complex activates HLTF [SIGNOR; PMID 34199813]
- UBC+UBE2B complex activates HLTF [SIGNOR; PMID 34199813]
- UBC+UBE2C complex activates HLTF [SIGNOR; PMID 34199813]
- UBC+UBE2D1 complex activates HLTF [SIGNOR; PMID 34199813]
- UBC+UBE2D2 complex activates HLTF [SIGNOR; PMID 34199813]
- UBC+UBE2D3 complex activates HLTF [SIGNOR; PMID 34199813]
- UBC+UBE2D4 complex activates HLTF [SIGNOR; PMID 34199813]
- UBC+UBE2E1 complex activates HLTF [SIGNOR; PMID 34199813]
- UBC+UBE2E2 complex activates HLTF [SIGNOR; PMID 34199813]
- UBC+UBE2E3 complex activates HLTF [SIGNOR; PMID 34199813]
- UBC+UBE2G1 complex activates HLTF [SIGNOR; PMID 34199813]
- UBC+UBE2G2 complex activates HLTF [SIGNOR; PMID 34199813]
- UBC+UBE2H complex activates HLTF [SIGNOR; PMID 34199813]
- UBC+UBE2I complex activates HLTF [SIGNOR; PMID 34199813]
- UBC+UBE2J1 complex activates HLTF [SIGNOR; PMID 34199813]
- UBC+UBE2J2 complex activates HLTF [SIGNOR; PMID 34199813]
- UBC+UBE2K complex activates HLTF [SIGNOR; PMID 34199813]
- UBC+UBE2L3 complex activates HLTF [SIGNOR; PMID 34199813]
- UBC+UBE2L5 complex activates HLTF [SIGNOR; PMID 34199813]
- UBC+UBE2L6 complex activates HLTF [SIGNOR; PMID 34199813]
- UBC+UBE2M complex activates HLTF [SIGNOR; PMID 34199813]
- UBC+UBE2N complex activates HLTF [SIGNOR; PMID 34199813]
- UBC+UBE2NL complex activates HLTF [SIGNOR; PMID 34199813]
- UBC+UBE2Q1 complex activates HLTF [SIGNOR; PMID 34199813]
- UBC+UBE2Q2 complex activates HLTF [SIGNOR; PMID 34199813]
- UBC+UBE2R2 complex activates HLTF [SIGNOR; PMID 34199813]
- UBC+UBE2S complex activates HLTF [SIGNOR; PMID 34199813]
- UBC+UBE2T complex activates HLTF [SIGNOR; PMID 34199813]
- UBC+UBE2U complex activates HLTF [SIGNOR; PMID 34199813]
- UBC+UBE2V1 complex activates HLTF [SIGNOR; PMID 34199813]
- UBC+UBE2V2 complex activates HLTF [SIGNOR; PMID 34199813]
- UBC+UBE2W complex activates HLTF [SIGNOR; PMID 34199813]
- UBC+UBE2Z complex activates HLTF [SIGNOR; PMID 34199813]
- PGR (Progesterone receptor) induces transcription of HLTF [ARACNe-GTEx, ExTRI, GEREDB, NTNU.Curated, RegNetwork, TRED, TRRUST, DoRothEA confidence A; PMID 12890680, 18174357]
- AR (Androgen receptor) regulates transcription of HLTF [HTRIdb; PMID 20610535]
- E2F4 (Transcription factor E2F4) induces transcription of HLTF [DoRothEA-A, HOCOMOCO, HTRIdb, PAZAR, RegNetwork, TRED, DoRothEA confidence A; PMID 17531812]
- Binding partners, no direction known: RAD18 [HINT, IntAct; PMID 18316726, 18719106, 21396873]; UBE2N [HINT, IntAct; PMID 18316726, 18719106, 22904075]; WBP4 [DOMINO, SPIKE; PMID 16055720]

Intercellular roles and location: intracellular
NetPath pathways: Prolactin